# CHRM1
Type: protein
Organism: Homo sapiens
Identifier: P11229
Protein name: Muscarinic acetylcholine receptor M1

Curated causal relations that act on it:
1. (+)-pilocarpine (chemical) up-regulates the activity of CHRM1 by chemical activation.
  Evidence (PMID 9224827; Cricetulus griseus, CHO cell): We investigated whether the allosteric modulators can also increase the affinity of receptors for their agonists. Twelve agonists and five allosteric modulators were tested in experiments on membranes of CHO cells that had been stably transfected with genes for the M1-M4 receptor subtypes. Affinities of agonists for the M1–M4 receptor subtypes were determined according to the ability of the agonist to inhibit [3H]NMS binding in the presence of 0.5 mM GTP; in this way, the low affinity binding of agonists was measured.The computed pKi and nH values are summarized in Table 2.
2. 1-methyl-3,6-dihydro-2H-pyridine-5-carboxylic acid prop-2-ynyl ester (chemical) up-regulates the activity of CHRM1 by chemical activation.
  Evidence (PMID 9224827; Cricetulus griseus, CHO cell): We investigated whether the allosteric modulators can also increase the affinity of receptors for their agonists. Twelve agonists and five allosteric modulators were tested in experiments on membranes of CHO cells that had been stably transfected with genes for the M1-M4 receptor subtypes. Affinities of agonists for the M1–M4 receptor subtypes were determined according to the ability of the agonist to inhibit [3H]NMS binding in the presence of 0.5 mM GTP; in this way, the low affinity binding of agonists was measured.The computed pKi and nH values are summarized in Table 2.
3. Oxotremorine (chemical) up-regulates the activity of CHRM1 by chemical activation.
  Evidence (PMID 9224827; Cricetulus griseus, CHO cell): We investigated whether the allosteric modulators can also increase the affinity of receptors for their agonists. Twelve agonists and five allosteric modulators were tested in experiments on membranes of CHO cells that had been stably transfected with genes for the M1-M4 receptor subtypes. Affinities of agonists for the M1–M4 receptor subtypes were determined according to the ability of the agonist to inhibit [3H]NMS binding in the presence of 0.5 mM GTP; in this way, the low affinity binding of agonists was measured.The computed pKi and nH values are summarized in Table 2.
4. acetylcholine (small molecule) up-regulates the activity of CHRM1 by chemical activation.
  Evidence (PMID 9224827; Cricetulus griseus, CHO cell): We investigated whether the allosteric modulators can also increase the affinity of receptors for their agonists. Twelve agonists and five allosteric modulators were tested in experiments on membranes of CHO cells that had been stably transfected with genes for the M1-M4 receptor subtypes. Affinities of agonists for the M1–M4 receptor subtypes were determined according to the ability of the agonist to inhibit [3H]NMS binding in the presence of 0.5 mM GTP; in this way, the low affinity binding of agonists was measured.The computed pKi and nH values are summarized in Table 2.
  Evidence (PMID 31160049; Homo sapiens, HEK-293A cell; Ligand-GPCR dataset): Here we systematically quantified ligand-induced interactions between 148 GPCRs and all 11 unique G alpha subunit C-termini. For each receptor, we probed chimeric G alpha subunit activation via a transforming growth factor-alpha (TGF alpha) shedding response in HEK293 cells lacking endogenous Gq/11- and G12/13- signaling.   We defined positive coupling if any member of the subfamily scored LogRAi ≥ -1 and negative coupling if all of the members scored LogRAi < -1 (Figure 3A-B). ROC analysis gives AUC = 0.78 (Figure S4A) when considering high-confidence known coupling data and suggested a threshold of LogRAi ≥ -1.0 for defining true couplings.   The score associated to this interaction has a LogRAi ≥ -1.0.
5. arecoline (chemical) up-regulates the activity of CHRM1 by chemical activation.
  Evidence (PMID 9224827; Cricetulus griseus, CHO cell): We investigated whether the allosteric modulators can also increase the affinity of receptors for their agonists. Twelve agonists and five allosteric modulators were tested in experiments on membranes of CHO cells that had been stably transfected with genes for the M1-M4 receptor subtypes. Affinities of agonists for the M1–M4 receptor subtypes were determined according to the ability of the agonist to inhibit [3H]NMS binding in the presence of 0.5 mM GTP; in this way, the low affinity binding of agonists was measured.The computed pKi and nH values are summarized in Table 2.
6. bethanechol (chemical) up-regulates the activity of CHRM1 by chemical activation.
  Evidence (PMID 9224827; Cricetulus griseus, CHO cell): We investigated whether the allosteric modulators can also increase the affinity of receptors for their agonists. Twelve agonists and five allosteric modulators were tested in experiments on membranes of CHO cells that had been stably transfected with genes for the M1-M4 receptor subtypes. Affinities of agonists for the M1–M4 receptor subtypes were determined according to the ability of the agonist to inhibit [3H]NMS binding in the presence of 0.5 mM GTP; in this way, the low affinity binding of agonists was measured.The computed pKi and nH values are summarized in Table 2.
7. carbachol (chemical) up-regulates the activity of CHRM1 by chemical activation.
  Evidence (PMID 9224827; Cricetulus griseus, CHO cell): We investigated whether the allosteric modulators can also increase the affinity of receptors for their agonists. Twelve agonists and five allosteric modulators were tested in experiments on membranes of CHO cells that had been stably transfected with genes for the M1-M4 receptor subtypes. Affinities of agonists for the M1–M4 receptor subtypes were determined according to the ability of the agonist to inhibit [3H]NMS binding in the presence of 0.5 mM GTP; in this way, the low affinity binding of agonists was measured.The computed pKi and nH values are summarized in Table 2.
8. furtrethonium (chemical) up-regulates the activity of CHRM1 by chemical activation.
  Evidence (PMID 9224827; Cricetulus griseus, CHO cell): We investigated whether the allosteric modulators can also increase the affinity of receptors for their agonists. Twelve agonists and five allosteric modulators were tested in experiments on membranes of CHO cells that had been stably transfected with genes for the M1-M4 receptor subtypes. Affinities of agonists for the M1–M4 receptor subtypes were determined according to the ability of the agonist to inhibit [3H]NMS binding in the presence of 0.5 mM GTP; in this way, the low affinity binding of agonists was measured.The computed pKi and nH values are summarized in Table 2.
9. oxotremorine M (chemical) up-regulates the activity of CHRM1 by chemical activation.
  Evidence (PMID 9224827; Cricetulus griseus, CHO cell): We investigated whether the allosteric modulators can also increase the affinity of receptors for their agonists. Twelve agonists and five allosteric modulators were tested in experiments on membranes of CHO cells that had been stably transfected with genes for the M1-M4 receptor subtypes. Affinities of agonists for the M1–M4 receptor subtypes were determined according to the ability of the agonist to inhibit [3H]NMS binding in the presence of 0.5 mM GTP; in this way, the low affinity binding of agonists was measured.The computed pKi and nH values are summarized in Table 2.
10. sabcomeline (chemical) up-regulates the activity of CHRM1 by chemical activation.
  Evidence (PMID 9399977; Rattus norvegicus): SB 202026 (R-(Z)-(+)-alpha-(methoxyimino)-1-azabicyclo[2.2.2] octane-3-acetonitrile) displaced [3H]-oxotremorine-M from muscarinic receptors in the rat brain with high affinity (IC50 = 14 nM), a potency similar to that of oxotremorine-M itself (IC50 = 13 nM), but exhibited low affinity for cholinergic nicotinic receptors and other neuroreceptors. In studies using cloned human muscarinic receptors, SB 202026 possessed approximately equal affinity in displacing [3H]-quinuclidinyl benzilate from all muscarinic receptor subtypes
11. trimethyl-[(5-methyl-2-furanyl)methyl]ammonium (chemical) up-regulates the activity of CHRM1 by chemical activation.
  Evidence (PMID 9224827; Cricetulus griseus): We investigated whether the allosteric modulators can also increase the affinity of receptors for their agonists. Twelve agonists and five allosteric modulators were tested in experiments on membranes of CHO cells that had been stably transfected with genes for the M1-M4 receptor subtypes. Affinities of agonists for the M1–M4 receptor subtypes were determined according to the ability of the agonist to inhibit [3H]NMS binding in the presence of 0.5 mM GTP; in this way, the low affinity binding of agonists was measured.The computed pKi and nH values are summarized in Table 2.
12. aclidinium (chemical) down-regulates the activity of CHRM1 by chemical inhibition.
  Evidence (PMID 19653626; Homo sapiens, blood plasma): This compound is a potent muscarinic antagonist, with long duration of action in vivo, and was found to have a rapid hydrolysis in human plasma, minimizing the potential to induce class-related systemic side effects.
13. amitriptyline (chemical) down-regulates the activity of CHRM1 by chemical inhibition.
  Evidence (PMID 8100134; Cricetulus griseus, CHO cell): Antagonism of the five cloned human muscarinic cholinergic receptors expressed in CHO-K1 cells by antidepressants and antihistaminics. Competition between ['H]QNB and the antidepressant compounds (Table 1) showed that at the ml subtype the most potent drugs were amitriptyline > dothiepin > doxepin = nortriptyline; at the m2 receptor, amitriptyline > imipramine > nortriptyline = dothiepin; at the m3 recep- tor, amitriptyline > dothiepin > nortriptyline; at the m4 receptor, amitriptyline > dothiepin > doxepin = nortrip- tyline; and at the m5 receptor, amitriptyline > doxepin > imipramine.
14. dothiepin (chemical) down-regulates the activity of CHRM1 by chemical inhibition.
  Evidence (PMID 8100134; Cricetulus griseus, CHO cell): Antagonism of the five cloned human muscarinic cholinergic receptors expressed in CHO-K1 cells by antidepressants and antihistaminics. Competition between ['H]QNB and the antidepressant compounds (Table 1) showed that at the ml subtype the most potent drugs were amitriptyline > dothiepin > doxepin = nortriptyline; at the m2 receptor, amitriptyline > imipramine > nortriptyline = dothiepin; at the m3 recep- tor, amitriptyline > dothiepin > nortriptyline; at the m4 receptor, amitriptyline > dothiepin > doxepin = nortrip- tyline; and at the m5 receptor, amitriptyline > doxepin > imipramine.
15. oxybutynin (chemical) down-regulates the activity of CHRM1 by chemical inhibition.
  Evidence (PMID 22243489; Cricetulus longicaudatus, CHO cell): Compared to the reference compound oxybutynin, an antagonist used for the treatment of OAB,(5) the newly synthesized 1,4-dioxane derivatives exhibit a higher potency.
16. pirenzepine (chemical) down-regulates the activity of CHRM1 by chemical inhibition.
  Evidence (PMID 2704370; Cricetulus griseus, CHO cell): In order to investigate the pharmacological properties of the individual muscarinic receptors, we have transfected each of these genes into Chinese hamster ovary cells (CHO-K1) and have established stable cell lines expressing each receptor. In the present study we have examined the antagonist binding properties of each muscarinic receptor. Antagonists were chosen that had previously been proposed to be selective for muscarinic receptor subtypes and included pirenzepine, AF-DX 116, methoctramine, dicyclomine, hexohydrodifenidol, hexahydrosiladifenidol, hexocyclium, and silahexocyclium.
17. solifenacin (chemical) down-regulates the activity of CHRM1 by chemical inhibition.
  Evidence (PMID 21524581; in vitro): The IC50 values for solifenacin, YM-46303, tiotropium bromide and ipratropium bromide were also determined for reference
18. tiotropium (chemical) down-regulates the activity of CHRM1 by chemical inhibition.
  Evidence (PMID 8441333; in vitro): A newly developed compound, Ba 679 BR (abbreviated Ba 679) proved to be a highly potent muscarinic antagonist in guinea pig tracheal rings. Its binding to human receptors (Hm1, Hm2, Hm3) was characterized by KD-values in the 10(-10) M concentration range.he drug showed "kinetic receptor subtype selectivity" by having a more rapid dissociation from Hm2 than from Hm1 and Hm3 receptors.